BARX1
Organism: Homo sapiens
Identifier: Q9HBU1
Protein name: Homeobox protein BarH-like 1

Regulation collected from pathway and interaction resources:
- Signalling regulators without a cited paper, each inhibits BARX1: BMP4 [Wang]
- Signalling regulators without a cited paper, each activates BARX1: CLK1 [Wang]
- E2F4 (Transcription factor E2F4) regulates transcription of BARX1 [HTRIdb; PMID 17531812]
- HOXD13 (Homeobox protein Hox-D13) represses transcription of BARX1 [Pavlidis2021; PMID 18407260]

Intercellular roles and location: intracellular